FliA regulon
Lawsonia intracellularis PHE/MN1-00, RegPrecise 3

Biological process: Motility
Regulator family: Sigma70
Regulog: FliA - Desulfovibrionales
Regulator type: Transcription factor
Size: 6 genes in 3 operons
Method: comparative genomics reconstruction; positions are relative to the first gene's start codon

Regulated operons:
- fliD-fliS. Site: TAAACATA-(11)-TCCGATAA at -99 (score 7.1). Genes: fliD (LI0211): Flagellar hook-associated protein FliD; fliS (LI0210): Flagellar biosynthesis protein FliS.
- LI0634-flgM. Site: TAAAGTTT-(11)-ACCGATGG at -48 (score 7.5). Genes: LI0634: hypothetical protein; flgM (LI0633): negative regulator of flagellin synthesis FlgM.
- LI0096-LI0095. Site: TAAAGTTT-(11)-CACGATAA at -65 (score 7.1). Genes: LI0096: conserved hypothetical protein; LI0095: response regulator receiver protein.
